sphingolipid biosynthesis (yeast)

Organisms with evidence: Saccharomyces cerevisiae
Source: MetaCyc

Steps:
1. stearoyl-CoA + L-serine + H+ => 3-dehydroicosasphinganine + CO2 + coenzyme A (EC 2.3.1.50; RXN-20396)
   enzyme: serine C-stearoyltransferase [Saccharomyces cerevisiae], encoded by LCB2 (YDR062W) + LCB1 (YMR296C); cofactors: pyridoxal 5'-phosphate
2. 3-dehydroicosasphinganine + NADPH + H+ => icosasphinganine + NADP+ (EC 1.1.1.102; RXN-12642)
   enzyme: 3-ketodihydrosphinganine (C20) reductase [Arabidopsis thaliana], encoded by TSC10A (At3g06060); located in endoplasmic reticulum membrane
   enzyme: 3-dehydrosphinganine reductase [Saccharomyces cerevisiae], encoded by TSC10 (YBR265W)
3. icosasphinganine + oxygen + 2 ferrocytochrome b5 + 2 H+ => phytoeicosasphingosine + H2O + 2 ferricytochrome b5 (EC 1.14.18.5; RXN-20397)
   enzyme: sphinganine (C20) C4-hydroxylase [Saccharomyces cerevisiae], encoded by SUR2 (YDR297W)
4. palmitoyl-CoA + L-serine + H+ => 3-dehydrosphinganine + CO2 + coenzyme A (EC 2.3.1.50; SERINE-C-PALMITOYLTRANSFERASE-RXN)
   enzyme: serine C-palmitoyltransferase [Saccharomyces cerevisiae], encoded by LCB2 (YDR062W) + LCB1 (YMR296C); cofactors: pyridoxal 5'-phosphate
   enzyme: serine palmitoyltransferase [Arabidopsis thaliana], encoded by LCB1 (At4g36480) + LCB2 (At5g23670)
   enzyme: serine palmitoyltransferase [Homo sapiens], encoded by SPTLC2 (O15270) + SPTLC1 (O15269) + SPTSSA (Q969W0); located in membrane, endoplasmic reticulum
   enzyme: serine palmitoyltransferase, gene not recorded; cofactors: pyridoxal 5'-phosphate; inhibited by 3-chloro-L-alanine, L-cycloserine
   enzyme: serine palmitoyltransferase [Homo sapiens], encoded by SPTSSA (Q969W0) + SPTLC1 (O15269) + SPTLC3 (Q9NUV7)
5. 3-dehydrosphinganine + NADPH + H+ => sphinganine + NADP+ (EC 1.1.1.102; 3-DEHYDROSPHINGANINE-REDUCTASE-RXN)
   enzyme: 3-ketosphinganine reductase, gene not recorded
   enzyme: 3-dehydrosphinganine reductase [Saccharomyces cerevisiae], encoded by TSC10 (YBR265W)
   enzyme: 3-ketodihydrosphinganine (C18) reductase [Arabidopsis thaliana], encoded by TSC10A (At3g06060); located in endoplasmic reticulum membrane
   enzyme: 3-ketodihydrosphinganine reductase [Arabidopsis thaliana], encoded by TSC10A (At3g06060); located in endoplasmic reticulum membrane
   enzyme: 3-ketodihydrosphingosine reductase [Homo sapiens], encoded by KDSR (Q06136); located in extracellular space
6. sphinganine + oxygen + 2 ferrocytochrome b5 + 2 H+ => phytosphingosine + H2O + 2 ferricytochrome b5 (EC 1.14.18.5; RXN3O-1380)
   enzyme: sphinganine 4-hydroxylase [Arabidopsis thaliana], encoded by SBH1 (At1g69640), SBH2 (At1g14290)
   enzyme: sphinganine C4-hydroxylase [Saccharomyces cerevisiae], encoded by SUR2 (YDR297W)
   enzyme: sphinganine 4-hydroxylase, gene not recorded
7. a very-long-chain fatty acyl-CoA + a phytosphingosine => a very-long-chain phytoceramide + coenzyme A + H+ (EC 2.3.1.297; RXN3O-328)
   enzyme: ceramide synthase [Saccharomyces cerevisiae], encoded by LIP1 (YMR298W) + LAG1 (YHL003C), LAC1 (YKL008C) + LIP1 (YMR298W); inhibited by fumonisin B1
   follows step 3
8. a very-long-chain phytoceramide + oxygen + 2 ferrocytochrome b5 + 2 H+ => a very-long-chain (2'R)-2'-hydroxy-phytocermide + H2O + 2 ferricytochrome b5 (EC 1.14.18.6; RXN-20394)
   enzyme: ceramide very long chain fatty acid hydroxylase [Saccharomyces cerevisiae], encoded by SCS7 (YMR272C); located in endoplasmic reticulum lumen
9. a 1-phosphatidyl-1D-myo-inositol + a very-long-chain (2'R)-2'-hydroxy-phytocermide => a 1,2-diacyl-sn-glycerol + a very-long-chain inositol phospho-(2'R)-2'-hydroxyphytoceramide (EC 2.7.1.227; RXN3O-581)
   enzyme: inositol phosphorylceramide synthase [Saccharomyces cerevisiae], encoded by KEI1 (YDR367W) + AUR1 (YKL004W); inhibited by aureobasidin A (irreversible)
10. GDP-α-D-mannose + a very-long-chain inositol phospho-(2'R)-2'-hydroxyphytoceramide => a very-long-chain mannosylinositol phospho-(2'R)-2'-hydroxyphytoceramide + GDP + H+ (EC 2.4.1.370; RXN3O-663)
   enzyme: inositol phosphorylceramide mannosyltransferase [Saccharomyces cerevisiae], encoded by CSH1 (YBR161W) + CSG2 (YBR036C); located in vacuolar membrane, storage vacuole, Golgi membrane
   enzyme: inositol phosphorylceramide mannosyltransferase [Saccharomyces cerevisiae], encoded by CSG2 (YBR036C) + SUR1 (YPL057C); located in endoplasmic reticulum membrane, endoplasmic reticulum
11. a 1-phosphatidyl-1D-myo-inositol + a very-long-chain mannosylinositol phospho-(2'R)-2'-hydroxyphytoceramide => a very-long-chain mannosyl-diphosphoinositol-(2'R)-2'-hydroxyphytoceramide + a 1,2-diacyl-sn-glycerol (EC 2.7.1.228; RXN3O-680)
   enzyme: mannosyl-inositol-phosphoceramide inositolphosphotransferase [Saccharomyces cerevisiae], encoded by IPT1 (YDR072C)

Genes (22): LCB2, LCB1, TSC10A, TSC10, SUR2, SPTLC2, SPTLC1, SPTSSA, SPTLC3, KDSR, SBH1, SBH2, LIP1, LAG1, LAC1, SCS7, KEI1, AUR1, CSH1, CSG2, SUR1, IPT1

Identifier: SPHINGOLIPID-SYN-PWY
Pathway class: Sphingolipid Biosynthesis
Linked pathways: a very-long-chain fatty acyl-CoA -> very long chain fatty acid biosynthesis II; palmitoyl-CoA -> palmitate biosynthesis I (type I fatty acid synthase)
Expected taxonomic range: Fungi
References: PMID 12452424, 12069845, 11967828, 12484746, 9405471, 12684378, 9092515, 15578972

Summary:
General Background

Sphingolipids are a class of lipids derived from the unsaturated aliphatic amino alcohol sphingosine that are essential components of the plasma membrane in all eukaryotic cells. Sphingolipids concentrate with sterols ( cholesterol in animals and ergosterol in yeast) to form lipid rafts, specialized membrane microdomains implicated in a variety of cellular processes, including sorting of membrane proteins and lipids, as well as organizing and regulating signaling cascades [PMID 12452424].

The sphingosine backbone of sphingolipids (often referred to as the sphingoid base) is amide-linked to an acyl group, such as a fatty acid, and is often also O-linked to a head group. In yeast the head group is inositol, which in some cases is modified further by the addition of a mannose sugar and a second inositol.

The sphingoid bases often consists of modified forms of sphingosine. When the double bond at position 4 is saturated, it is named D-erythro-sphinganine. In yeast the sphingoid base is a C4-hydroxylated sphinganine, known as phytosphingosine, and the ceramides that it forms are known as phytoceramides.

About This Pathway

De novo sphingolipid biosynthesis is required for survival, and loss of the pathway affects growth and viability. Even though mammals and Saccharomyces cerevisiae produce structurally and chemically different types of sphingoid bases, ceramides, and complex sphingolipids, the early steps in their sphingolipid synthesis pathways, up to formation of ceramides, are similar. The earlier part of the pathway, up to ceramide formation, occurs in the endoplasmic reticulum (ER).

Saccharomyces cerevisiae cells make three complex sphingolipids: inositol-phosphoceramide (IPC), mannose-inositol-phosphoceramide (MIPC), and mannosyl-diinositol-phosphorylceramide [MIP2C] [PMID 12069845]. The latter makes about 75% of the total sphingolipid content, while the other 25% are divided evenly among the other two [PMID 12484746]. The complex sphingolipids are made in the Golgi apparatus, and this part of the pathway does not have a mammalian counterpart.

It should be noted that the complex sphingolipids are not the only sphingolipids that have biological activity. Several intermediates in sphingolipid biosynthesis have been shown to play important roles on their own as signaling molecules and growth regulators. Both the sphingoid base D-erythro-sphinganine and the phytoceramides have been implicated as secondary messengers in signaling pathways that regulate heat stress response [PMID 9405471, 11967828].

In addition, externally-provided sphingoid bases are phosphorylated by dedicated enzymes, forming sphinganine 1-phosphate and phytosphingosine 1-phosphate, both of which have been shown to be components of a tightly-controlled system that regulates cell growth [PMID 12684378]. The phosphates can be dephosphorylated back to sphingoid bases (see sphingolipid recycling and degradation (yeast)), which then enter the de novo biosynthetic pathway.

Since phosphoinositol-containing sphingolipids are not found in mammals, enzymes that catalyze the later steps of this pathway are considered a target for antifungal drugs [PMID 9092515, 15578972].
